SYMPK (symplekin)
Signalling relations curated in SPIKE. Organism: Homo sapiens.

- Downstream: SYMPK activates (+) CstF by physical interaction, acting on CSTF1 [Takagaki 2000, PMID 10669729]
- Downstream: SYMPK activates (+) CSTF2 by physical interaction [Proudfoot 2011, PMID 21896654]
- Interacts with: CPSF2 (IP) [PMID 18688255]; GSTK1 (Y2H) [PMID 17145710]; CSTF2 (IP) [PMID 16713569]; WWOX [PMID 16055720]; MAGEA6 (Y2H) [PMID 17145710]; HTT (IP) [PMID 16713569]; MCC (Y2H) [PMID 17145710]